CD177 (CD177 molecule)
Signalling relations curated in SPIKE. Organism: Homo sapiens.

Interacts with: KCNIP3 (Y2H) [PMID 16189514, 17145710]; EWSR1 (Y2H) [PMID 16189514, 17145710]